Reaction: 5(S),6(S)-epoxy-15(R)-HEPE + H2O = 15-epi-lipoxin A5
Mass and charge balanced.

The same reaction in each source database:
- BiGG: 15-epi-lipoxin A5 = H2O H2O + 5(S),6(S)-epoxy-15(R)-HEPE
- VMH: Water + 5(S),6(S)-epoxy-15(R)-HEPE => 15-epi-lipoxin A5

Names: RE3501

Source identifiers: BiGG RE3501C, BiGG RE3501R, BiGG RE3501X, VMH RE3501C, VMH RE3501R, VMH RE3501X
MetaNetX MNXR103934
